Pathway figure: Evasion of the Host Immune Response by Betaherpesviruses
Paper: Evasion of the Host Immune Response by Betaherpesviruses. Daniel G. Sausen, et al. Int J Mol Sci. 2021 Jul;22(14):7503. PMC8306455, F1
Candidate Homo sapiens genes, from OCR of the figure and alias matching: NECTIN1, NR1I2, ATP6AP2, ADM, YME1L1, IFNA1, IFNAR1, IFNAR2, JAK1, JAK2, JAK3, TYK2, SOAT1, STAT1, STAT2, STAT3, STAT4, STAT6, STAT5A, STAT5B, RIGI, CGAS, TLR1, TLR2, TLR3, TLR4, TLR5, TLR6, TLR7, TLR8, TLR9, TLR10, CXCL10, CXCL11, CXCL12, CXCL13, CXCL14, CXCL9, PF4, CXCL1, CXCL2, CXCL3, CXCL5, CXCL6, CXCL8, PPBP

Caption: Pathogen Sensing, Interferon (IFN), and the JAK-STAT Pathway. Pathogen invasion triggers several pattern recognition receptors (PRRs), including NOD-like receptors (NLRs), RIG-I -like receptors (RIG-I), cGAS, and TLRs (toll-like receptors). These PRRs activate signal transduction pathways that culminate in the production of transcription factors and interferon regulatory factors, which in turn leads to the production of antimicrobial peptides, proinflammatory cytokines, chemokines, and type I IFN. Type I IFN then binds to the interferon α receptor (IFNAR), which phosphorylates JAK. Phosphorylated JAK recruits STAT, which is then phosphorylated, dimerizes, and translocates to the nucleus. Once in the nucleus, STAT upregulates the transcription of ISGs. The HCMV protein pUL145 inhibits STAT, while HHV-6B has been shown to upregulate STAT. The HCMV protein UL26 inhibits ISGs and ISGylation.
